ectoine degradation

Organisms with evidence: Halomonas elongata DSM 2581, Acinetobacter baumannii, Acinetobacter baumannii AYE, Pseudomonas aeruginosa PAO1, Sinorhizobium meliloti 1021, Vibrio cholerae
Source: MetaCyc

Identifier: PWY-7855
Pathway class: Amide, Amidine, Amine, and Polyamine Degradation
Expected taxonomic range: Bacteria

Reaction steps:
1. ectoine + H2O => (2S)-2-acetamido-4-aminobutanoate (EC 3.5.4.44; RXN-18397)
   enzyme: ectoine hydrolase [Halomonas elongata DSM 2581], encoded by doeA (HELO_3665)
2. (2S)-2-acetamido-4-aminobutanoate + H2O => L-2,4-diaminobutanoate + acetate (EC 3.5.1.125; RXN-18396)
   enzyme: N2-acetyl-L-2,4-diaminobutanoate deacetylase [Halomonas elongata DSM 2581], encoded by doeB (HELO_3664)
3. L-2,4-diaminobutanoate + 2-oxoglutarate <=> L-aspartate 4-semialdehyde + L-glutamate (EC 2.6.1.76; R101-RXN)
   enzyme: diaminobutyrate aminotransferase [Acinetobacter baumannii], encoded by dat (P56744)
   enzyme: diaminobutyrate—2-oxoglutarate transaminase [Acinetobacter baumannii AYE], encoded by dat (B0VCM6); cofactors: pyridoxal 5'-phosphate
   enzyme: L-2,4-diaminobutyrate:2-ketoglutarate 4-aminotransferase [Pseudomonas aeruginosa], encoded by pvdH (Q9I168)
   enzyme: diaminobutyrate--2-oxoglutarate transaminase [Sinorhizobium meliloti], encoded by rhbA (RA1258)
   enzyme: diaminobutyrate-2-oxoglutarate transaminase [Halomonas elongata DSM 2581], encoded by ectB (HELO_2589); cofactors: pyridoxal 5'-phosphate; activated by K+
   enzyme: L-2,4-diaminobutyrate aminotransferase [Vibrio cholerae], encoded by VC1625 (D0WZF8)
4. L-aspartate 4-semialdehyde + NAD+ + H2O => L-aspartate + NADH + 2 H+ (EC 1.2.1.M5; RXN-18427)
   enzyme: aspartate-semialdehyde dehydrogenase (non-phosphorylating) [Halomonas elongata DSM 2581], encoded by doeC (HELO_3662)

Genes (8): doeA, doeB, dat, pvdH, rhbA, ectB, VC1625, doeC
